Left side:
- 4-hydroxyphenylacetate: CHEBI:48999; formula C8H7O3, charge -1; SMILES O=C([O-])Cc1ccc(O)cc1
- ATP [ATP(4−)]: CHEBI:30616; formula C10H12N5O13P3, charge -4; SMILES Nc1ncnc2c1ncn2[C@@H]1O[C@H](COP(=O)([O-])OP(=O)([O-])OP(=O)([O-])[O-])[C@@H](O)[C@H]1O
- CoA [coenzyme A(4−)]: CHEBI:57287; formula C21H32N7O16P3S, charge -4; SMILES CC(C)(COP(=O)([O-])OP(=O)([O-])OC[C@H]1O[C@@H](n2cnc3c(N)ncnc32)[C@H](O)[C@@H]1OP(=O)([O-])[O-])[C@@H](O)C(=O)NCCC(=O)NCCS
Right side:
- 4-hydroxyphenylacetyl-CoA [4-hydroxyphenylacetyl-CoA(4−)]: CHEBI:189557; formula C29H38N7O18P3S, charge -4; SMILES CC(C)(COP(=O)([O-])OP(=O)([O-])OC[C@H]1O[C@@H](n2cnc3c(N)ncnc32)[C@H](O)[C@@H]1OP(=O)([O-])[O-])[C@@H](O)C(=O)NCCC(=O)NCCSC(=O)Cc1ccc(O)cc1
- ADP [ADP(3−)]: CHEBI:456216; formula C10H12N5O10P2, charge -3; SMILES Nc1ncnc2c1ncn2[C@@H]1O[C@H](COP(=O)([O-])OP(=O)([O-])[O-])[C@@H](O)[C@H]1O
- phosphate [hydrogenphosphate]: CHEBI:43474; formula HO4P, charge -2; SMILES O=P([O-])([O-])O
Status: approved, chemically balanced.

Enzymes curated in Swiss-Prot (3 proteins, 1 organisms):
- Thermococcus kodakarensis (strain ATCC BAA-918 / JCM 12380 / KOD1) (Pyrococcus kodakaraensis (strain KOD1)): TK0139, Acyl-CoA synthetase [ADP-forming] II subunit alpha (Q5JFH7; experimental; PMID:17640871); TK0944, Acyl-CoA synthetase [ADP-forming] III subunit alpha (Q5JIA8; experimental; PMID:24163338); TK0943, Acyl-CoA synthetase [ADP-forming] subunit beta (Q5JIA9; experimental; PMID:17640871, PMID:24163338)

Literature: PMID:24163338

These participants make up RHEA:87575: 4-hydroxyphenylacetate + ATP + CoA = 4-hydroxyphenylacetyl-CoA + ADP + phosphate
